Reaction: CO2 (MNXM13) + (1E,2S)-2-methylbutanal oxime (MNXM730034) + H2O (WATER) = H(+) (MNXM1) + N,N-dihydroxy-L-isoleucine (MNXM3056)
Mass and charge balanced.

The same reaction in each source database:
- KEGG: N,N-Dihydroxy-L-isoleucine <=> (E)-2-Methylbutanal oxime + CO2 + H2O
- MetaCyc: H+ + N,N-dihydroxy-L-isoleucine => (1E,2S)-2-methylbutanal oxime + CO2 + H2O
- Rhea: N,N-dihydroxy-L-isoleucine + H(+) = (1E,2S)-2-methylbutanal oxime + CO2 + H2O
- ModelSEED: H+ + N,N-dihydroxy-L-isoleucine = H2O + CO2 + (E)-2-methylbutanal oxime
- ModelSEED: H+ + N,N-dihydroxy-L-isoleucine = H2O + CO2 + 2-methylbutanal oxime

Names: N,N-dihydroxy-L-isoleucine carboxy-lyase; L-isoleucine,NADPH:oxygen oxidoreductase (N-hydroxylating); RXN-9639.c; RXN-9639.v; valine N-monooxygenase; isoleucine N-monooxygenase
EC numbers: 1.14.14.38 (valine N-monooxygenase); 1.14.14.39 (isoleucine N-monooxygenase)
Source identifiers: KEGG R10029, MetaCyc RXN-9639, Rhea 30487, ModelSEED rxn25727, ModelSEED rxn25728, ModelSEED rxn39973
MetaNetX MNXR113414
